Protein lipoylation via endogenous pathway in Neisseria gonorrhoeae (strain NCCP11945)

Class: Protein modification

Sub-pathway: protein N(6)-(lipoyl)lysine from octanoyl-[acyl-carrier-protein]
Step 1 of 2: Octanoyltransferase, gene lipB (NGK_1020), UniProt B4RLL0, EC 2.3.1.181
  octanoyl-[ACP] + L-lysyl-[protein] = N(6)-octanoyl-L-lysyl-[protein] + holo-[ACP] + H(+) [RHEA:17665]
  Location: Cytoplasm
  Evidence for the pathway: by sequence model
Step 2 of 2: Lipoyl synthase, gene lipA (NGK_1019), UniProt B4RLK9, EC 2.8.1.8
  [[Fe-S] cluster scaffold protein carrying a second [4Fe-4S](2+) cluster] + N(6)-octanoyl-L-lysyl-[protein] + 2 oxidized [2Fe-2S]-[ferredoxin] + 2 S-adenosyl-L-methionine + 4 H(+) = [[Fe-S] cluster scaffold protein] + N(6)-[(R)-dihydrolipoyl]-L-lysyl-[protein] + 4 Fe(3+) + 2 hydrogen sulfide + 2 5'-deoxyadenosine + 2 L-methionine + 2 reduced [2Fe-2S]-[ferredoxin] [RHEA:16585]
  Cofactors: [4Fe-4S] cluster
  Location: Cytoplasm
  Function: Catalyzes the radical-mediated insertion of two sulfur atoms into the C-6 and C-8 positions of the octanoyl moiety bound to the lipoyl domains of lipoate-dependent enzymes, thereby converting the octanoylated domains into lipoylated derivatives.
  Evidence for the pathway: by sequence model
